Pathway: (R)-pantothenate biosynthesis
Organism: Francisella tularensis subsp. holarctica (strain OSU18)

Class: Cofactor biosynthesis

Sub-pathway: (R)-pantoate from 3-methyl-2-oxobutanoate
Step 1 of 2: 3-methyl-2-oxobutanoate hydroxymethyltransferase, gene panB (FTH_0677), UniProt Q0BMQ5, EC 2.1.2.11
  (6R)-5,10-methylene-5,6,7,8-tetrahydrofolate + 3-methyl-2-oxobutanoate + H2O = 2-dehydropantoate + (6S)-5,6,7,8-tetrahydrofolate [RHEA:11824]
  Cofactors: Mg(2+)
  Location: Cytoplasm
  Function: Catalyzes the reversible reaction in which hydroxymethyl group from 5,10-methylenetetrahydrofolate is transferred onto alpha-ketoisovalerate to form ketopantoate.
  Evidence for the pathway: by sequence model

Sub-pathway: beta-alanine from L-aspartate
Step 1 of 1: Aspartate 1-decarboxylase, gene panD (FTH_0675), UniProt Q0BMQ7, EC 4.1.1.11
  L-aspartate + H(+) = beta-alanine + CO2 [RHEA:19497]
  Cofactors: pyruvate
  Location: Cytoplasm
  Evidence for the pathway: by sequence model

Sub-pathway: (R)-pantothenate from (R)-pantoate and beta-alanine
Step 1 of 1: Pantothenate synthetase, gene panC (FTH_0676), UniProt Q0BMQ6, EC 6.3.2.1
  (R)-pantoate + beta-alanine + ATP = (R)-pantothenate + AMP + diphosphate + H(+) [RHEA:10912]
  Location: Cytoplasm
  Function: Catalyzes the condensation of pantoate with beta-alanine in an ATP-dependent reaction via a pantoyl-adenylate intermediate.
  Evidence for the pathway: by sequence model
